SLURP1 (secreted LY6/PLAUR domain containing 1)
Signalling relations curated in SPIKE. Organism: Homo sapiens.

Interacts with: MDM2 [PMID 12915590]